Scamp1 (MGI:MGI:1349480)
GO-CAM causal activity model. Organism: Mus musculus.

Annotated activities:
- Scamp1 acts causally upstream of or within exocytosis (occurs in mast cell) [mutant phenotype: PMID 10551807]
- Scamp1 has protein binding; input Syp [physical interaction: PMID 18706977]
Other statements:
- Scamp1 (located in cytoplasmic vesicle membrane) [direct assay: PMID 12490950]
- Scamp1 (located in synapse (part of main olfactory bulb external plexiform layer)) [direct assay: PMID 18706977]
- Scamp1 (located in synapse (part of main olfactory bulb internal plexiform layer)) [direct assay: PMID 18706977]
- Scamp1 (located in synapse (part of retina)) [direct assay: PMID 18706977]
- Scamp1 (located in synaptic vesicle membrane) [direct assay: PMID 12192047]
- Scamp1 (located in synaptic vesicle) [author statement supported by traceable reference: PMID 10551807]
- Scamp1 (located in zymogen granule membrane) [direct assay: PMID 12192047]